# Cycling DCs
Organism: Homo sapiens
Source: CellTypist, cell subtype

Members (4):
- CLEC10A, MKI67, MMP12, TOP2A